# Ferric maltol Drug Metabolism Action Pathway (SMP0145264, PW146932)

Organism: Homo sapiens
Category: Metabolite Pathway / Drug Action

## Compounds and other labels in the diagram
Maltol